# FGFR1+TGFBR3
Organism: Homo sapiens

Ligands in cell-cell communication lists:
FGF2 (Fibroblast growth factor 2): listed by ICELLNET v2; Growth factor: FGF family; PMID 24216509